rapG-phrG
Bacillus subtilis 168, DBTBS 4.1

Genes
Genes Synonyms Direction Genome position Function COG ID
rapG yycM + 4140260..4141357

 
phrG yycL + 4141358..4141474

 

Operon evidence: Northern blotting (1.6 kb transcript); primer extension of phrG
Reference: McQuade RS, et al. (2001), Ogura M, et al. (2003), BSORF
Comments: Internal promoter in front of phrG leads to monocistronic phrG transcripts of 0.6 kb and 0.4 kb.

Promoters

Binding factor Regulation Location Absolute position Binding seq.(cis-element) Experimental evidence
YvaN Negative -55:-27 4140160..4140188 CTTCATATATTGACTAGAGGATTTTACAT Hayashi K, et al. (2006): RG DB AR PE GS FT
SigA Promoter -34:+5 4140181..4140219 TTTTACATAAAATAGAAAGAGGTGTTACTATCAGAATAA Hayashi K, et al. (2006): PE
SigH Promoter -38:+4 4141080..4141121 TGAAGGAAAAATTGACTGCTGAGCCGAATAGAATATGTGAGG McQuade RS, et al. (2001): PE RG DB
Ogura M, et al. (2003): DB NB RG

Terminator

Terminator sequence Absolute position Position from stop codon Free energy [kcal/mol] Downstream of
AAGAATCCTAAAACGGTTTGTAGTTTTAGGATTCTTTCATCTTTTC
     >>>>>>>>>        <<<<<<<<<
4141520..4141545
46..71
-12.9
phrG
